MC-LR-induced sepsis
Unraveling the Role of Microcystin-LR in Ferroptosis and Sepsis Pathogenesis: A Comprehensive Review. Honglian Ying, et al. Biomolecules. 2025 Jul;15(7). PMC12292872, F3

Mechanisms of MC-LR-induced sepsis. Upon entering the bloodstream, MC-LR activates immune cells, triggering the release of inflammatory factors and promoting the adhesion of neutrophils to vascular endothelial cells, directly damaging endothelial cells and increasing vascular permeability and microthrombosis formation. By inhibiting PP1 and PP2A, it activates multiple pathways, induces mitochondrial apoptosis, generates a large number of inflammatory factors, triggers a cytokine storm, and leads to systemic inflammation and multi-organ damage

Possible Homo sapiens genes, matched automatically to the figure's text: SLCO1A2, NLRP3, AKT1, AKT2, AKT3, PIK3CA, PIK3CB, PIK3CD, PIK3CG, PIK3R3, PIK3R4, PIK3R5, PIK3R6, PIK3R1, PIK3R2, SOAT1, STAT1, STAT2, STAT3, STAT4, STAT6, STAT5A, STAT5B, JAK1, JAK2, JAK3, TYK2, PTPA, MAPK1, MAPK3, MAPK11, MAPK12, MAPK13, MAPK14, MAPK8, MAPK9, MAPK10, NFKB1, GABPA, NFE2L2, IL1A, IL1B, TNF, IL6, IL18, LINC00689, CXCR1
